Relations of Homo sapiens ABCA8 in Comparative Toxicogenomics Database, through Pathway Commons
This database curates links between chemicals and genes. Its gene-to-gene pairs are inferred by rule, often only because both genes are linked to the same chemical, so the cited papers may not show a direct effect.

ABCA8 changes the state of ABCC1 [PMID 12379217, 18336795].
ABCA8 has its expression controlled by TGFB1 [PMID 30165855].
ABCA8 has its state changed by CXCL8 [PMID 25435355, 28238931]; HSPA1A [PMID 25435355, 31730894].
ABCA8 is affected by 17beta-estradiol [PMID 17404688, 20106945, 30165855]; 2-palmitoylglycerol [PMID 37199045]; ATP [PMID 12379217]; Docetaxel [PMID 19944135]; Licochalcone B [PMID 33647349]; MK 571 [PMID 12379217]; Rosiglitazone [PMID 25572481]; Verapamil [PMID 12379217]; Vincristine [PMID 19944135]; aflatoxin B1 [PMID 20106945, 27153756, 30157460]; benzo[a]pyrene [PMID 25435355, 27901495, 30157460, 32234424]; benzo[a]pyrene diol epoxide I [PMID 20382639]; butanal [PMID 26079696]; cyclosporin A [PMID 20106945, 27989131]; digoxin [PMID 12379217]; disodium selenite [PMID 24383545]; doxorubicin [PMID 29803840]; formaldehyde [PMID 28937961]; indometacin [PMID 24737281]; nickel atom [PMID 25583101]; ochratoxin A [PMID 12379217]; paracetamol [PMID 21420995, 26690555]; perfluorononanoic acid [PMID 32588087]; perfluorooctane-1-sulfonic acid [PMID 27153767]; probenecid [PMID 12379217].
ABCA8 is affected by progesterone [PMID 17404688]; rifampicin [PMID 27199754]; sodium arsenite [PMID 22714537, 28589171, 29301061]; sunitinib [PMID 31533062]; triclosan [PMID 30510588]; valproic acid [PMID 25979313]; vorinostat [PMID 27188386].